Regulon: SO4468 regulon
Organism: Shewanella putrefaciens CN-32
Source: RegPrecise 3
Regulator type: Transcription factor
Regulation mode: repressor
Size: 5 genes in 2 operons
Method: comparative genomics reconstruction; positions are relative to the first gene's start codon
Regulator family: TetR
Regulator locus tag: Sputcn32_0378
Regulog: SO4468 - Shewanellaceae

Regulated operons:
Operon SO4468
  Site: CTAGACGACCGGTCTAATTT at -25 (score 5.7)
  SO4468 (Sputcn32_0378): Transcriptional regulator, TetR family
Operon SO4469-Sbal_0270-Sbal_0269-Sbal_0269
  Site: TTAGACGACTGGTCTACTAA at -64 (score 5.9)
  SO4469 (Sputcn32_0377): Alcohol dehydrogenase, iron-containing
  Sbal_0270 (Sputcn32_0376): ThiJ/PfpI family protein
  Sbal_0269 (Sputcn32_0375): Glutathione S-transferase (EC 2.5.1.18)
  Sbal_0269 (Sputcn32_0374): Glutathione S-transferase (EC 2.5.1.18)
